Organism: Saccharomyces cerevisiae S288C
Assembly: Heterodimer

Components:
- PMT3 (Dolichyl-phosphate-mannose--protein mannosyltransferase 3, UniProt P47190), 1 copy
- PMT5 (Dolichyl-phosphate-mannose--protein mannosyltransferase 5, UniProt P52867), 1 copy

EC: 2.4.1.109
Rhea reactions: RHEA:17377
Evidence: biological system reconstruction evidence based on paralogy evidence used in manual assertion (ECO:0005546)
References: PMID 23434682

Complex: PMT5-PMT3 dolichyl-phosphate-mannose-protein mannosyltransferase complex
Complex Portal accession: CPX-3040

Initiates protein O-mannosylation by catalyzing the transfer of a mannosyl residue from dolichol-phosphate-beta-D-Mannose to Ser and Thr residues of proteins in an alpha-D-mannosidic linkage. Some proteins with moderate Ser/Thr content are O-mannosylated when they are not properly folded. In the endoplasmic reticulum this removes them from folding cycles by reducing engagement with the KAR2 chaperone (P164740). O-mannosyl glycans are important for the stability, localization and/or function of various secretory and membrane proteins and hence cell wall integrity. Acts on both soluble and membrane proteins.

Properties: Endoplasmic reticulum membrane glycoproteins comprising seven transmembrane spanning domains. An Asp-Glu motif in the hydrophilic loop between transmembrane domain 1 and 2 is required for dimerization.

Gene Ontology: endoplasmic reticulum membrane (GO:0005789); dolichyl-phosphate-mannose-protein mannosyltransferase activity (GO:0004169); fungal-type cell wall biogenesis (GO:0009272); regulation of endoplasmic reticulum unfolded protein response (GO:1900101); protein O-linked mannosylation (GO:0035269); dolichyl-phosphate-mannose-protein mannosyltransferase Pmt5p-Pmt3p dimer complex (GO:0097585)